# NAFLD

Organism: Homo sapiens
Source: PhosphoSitePlus disease-associated sites

Proteins with increased modification (1):
- SIRT1 (sirtuin 1): S172-p increased; PMID 28533219
